FAS: pathway-derived functional interactions
Reactome functional interaction network. Organism: Homo sapiens.

- FAS acts on [activation] BID, CHUK, IKBKB, IKBKG, MAP2K6, MAP2K7, OGT, RIPK3, SMPD1, STUB1.
- FAS acts on [catalysis, same complex, shared input] CASP10.
- FAS acts on and is inhibited (-) by [activation, inhibition, same complex, same reaction, shared input] CFLAR.
- FAS acts on and is inhibited (-) by [activation, inhibition, same reaction] BIRC3.
- FAS acts on and is inhibited (-) by [activation, inhibition] BIRC2.
- FAS is acted on by [activation] CLTC, EZR.
- FAS is acted on by [catalysis, expression control] TP53.
- FAS is acted on by [catalysis, same complex, same reaction, shared input] CASP8.
- FAS is acted on by [catalysis] TP63, TP73.
- FAS is acted on by [expression control] CEBPA, CREB1, FOS, NFKB1, SP1, STAT3.
- FAS is functionally linked, without direction, to [same complex, same reaction, shared input] FADD, FASLG, RIPK1.
- FAS is functionally linked, without direction, to [same complex, same reaction] MAP3K5.
- FAS is functionally linked, without direction, to [same complex, shared input] BTK, DAXX, FAF1, FAIM2, SRC, SYK.
- FAS is functionally linked, without direction, to [same reaction] CASP2, CRADD, TNF, TNFRSF10A, TNFRSF10B, TNFRSF1A, TNFSF10, TRADD, TRAF1, TRAF2.
- FAS is inhibited by (-) [inhibition] BAG4.